A pathway in Mus musculus.

Steps of the pathway:
- vesicle is linked to IL17A
- vesicle is linked to Experimental silica treatment in mice
- IL17RA -> Jak2 {P}:Jak1 {P} complex (dashed line)
- IL17RA -> PIK3CA {P} (dashed line)
- IL17RA -> NFKBIA (dashed line)
- IL17RA -> Smad3 {S423, S425} (dashed line)
- IL17RA drives transcription or translation of (Il1b, Il6, Cxcl1, Cxcl2) (dashed line)
- IL17RA drives transcription or translation of Chemokine ligands; Interleukins (CXCL2, IL1B, CXCL5, CXCL6, C3, CXCL1, CFB, CXCL3, IL8 (Cxcl15), GRK5, IL6) (dashed line)
- Jak2 {P}:Jak1 {P} complex -> Stat3 {Y705} (dashed line)
- Stat3 {Y705} -> Stat3 {Y705} (dashed line)
- Stat3 {Y705} drives transcription or translation of (Acta2, Snai1, Col1a1, Snai2, Tjp1, Cdh1) (dashed line)
- PIK3CA {P} -> mTOR {S2448} (dashed line)
- PIK3CA {P} -> GSK3B {S9} (dashed line)
- mTOR {S2448} drives transcription or translation of (Sqstm1, Map1lc3b, Bcl2, Becn1, Map1lc3a, Pik3c3) (dashed line)
- GSK3B {S9} -> BCL2 {S70} (dashed line)
- BCL2 {S70} drives transcription or translation of (BECN1, BCL2) (dashed line)
- NFKBIA -> RELA {S536} (dashed line)
- NFKBIA -> NFKB1 (dashed line)
- RELA {S536} -> RELA {S536} (dashed line)
- MAPK3 {P} -> NFKBIA (dashed line)
- MAPK3 {P} -> P53 (TP53) (dashed line)
- NFKBIA -> RELA (dashed line)
- NFKB1 drives transcription or translation of (Igf1, Fbn1, Pdgfb, Ptgs2, Mmp3, Ccn2, Pdgfa, Mmp14, Mmp9) (dashed line)
- vesicle is linked to IL-17A
- vesicle is linked to IL17RA
- IL17RA -> Egfr {Y1068} (dashed line)
- IL17RA -> Tgfb1 (dashed line)
- IL17RA drives transcription or translation of Minichromosome maintenance (MCM) proteins invovled in DNA replication (Egfr, Upf1, Zmpste24, Orc2, Rbbp4, Srpk2, Cdc42, Pole3, Rac1, Samhd1, Cacybp, Atrx, Orc1, Dhx9, Npm1, Nasp, Pcna, Pura, Nucks1, Acta2, Mcm7, Col1a1, Mcm5, Mcm4, Mcm6, Mcm2, Mcm3, Cxcl12) (dashed line)
- Egfr {Y1068} -> Jak2 {Y1008, Y1007}:Jak1 {Y1035, Y1034} complex (dashed line)
- Jak2 {Y1008, Y1007}:Jak1 {Y1035, Y1034} complex -> Stat3 {Y705} (dashed line)
- Jak2 {Y1008, Y1007}:Jak1 {Y1035, Y1034} complex -> Stat1 {Y701} (dashed line)
- Stat1 {Y701} -> Stat1 {Y701} (dashed line)
- Tgfb1 -> Smad2 {S467, S465}:Smad3 {S423, S425} complex (dashed line)
- Smad2 {S467, S465}:Smad3 {S423, S425} complex drives transcription or translation of (Smad6, Smad7) (dashed line)
- (IL-17A, IL17RA) -> Jak2 {Y1008, Y1007}:Jak1 {Y1035, Y1034} complex (dashed line)
- (IL-17A, IL17RA) -| Akt1 {P} (dashed line)
- (IL-17A, IL17RA) -> MAPK14 {Y185, T183} (dashed line)
- Jak2 {Y1008, Y1007}:Jak1 {Y1035, Y1034} complex -> Stat3 (dashed line)
- Akt1 {P} -> mTOR (dashed line)
- Akt1 {P} drives transcription or translation of (Cxcl5, Cxcl1, Cxcl12) (dashed line)
- IL17RA -> NFKBIA {P} (dashed line)
- IL17RA drives transcription or translation of (CCL2, CXCL1, CSF3) (dashed line)
- IL17RA drives transcription or translation of (TGFB1, IL-10 (IL10), ACTA2) (dashed line)
- NFKBIA {P} -> NFKB1 (dashed line)
- NFKB1 drives transcription or translation of MUC5AC (dashed line)
- vesicle is linked to Ligand
- IL17RA -> Baff (Tnfsf13b) (dashed line)
- IL17RA -| PRKAA1 (dashed line)
- IL17RA -> MAPK1 {P} (dashed line)
- IL17RA -> MAPK14 (dashed line)
- IL17RA drives transcription or translation of (Ccl3, Fn1, Ccl5, Acta1, Ccl4) (dashed line)
- Tgfb1 -> PI3KCA {Y199, Y458} (dashed line)
- Tgfb1 -> Smad2 {S465, S467}:Smad3 {S423, S425} complex (dashed line)
- Tgfb1 drives transcription or translation of (Acta2, Snai1, Col1a1, Snai2, Il1b) (dashed line)
- PI3KCA {Y199, Y458} -> Akt1 {S473} (dashed line)
- Akt1 {S473} -> mTOR {S2448} (dashed line)
- Akt1 {S473} -> Smad2 {S465, S467}:Smad3 {S423, S425} complex (dashed line)
- mTOR {S2448} drives transcription or translation of (Acta2, Snai1, Col1a1, Snai2, Il1b) (dashed line)
- IL17RA -> MAPK1 {P}:MAPK3 {P} complex (dashed line)
- MAPK1 {P}:MAPK3 {P} complex -> P53 (TP53) {P} (dashed line)
- P53 (TP53) {P} drives transcription or translation of (Crebbp, Parp1, Plaur, Plau) (dashed line)
- P53 (TP53) {P} drives transcription or translation of (Serpine1, Casp3 (CKB)) (dashed line)
- Particulate matter (PM2.5) stimulation -> Experimental silica treatment in mice (dashed line)

Also drawn, without a connecting line: VCAN; HSPG2; ACTA2; COL3A1; COL5A2; TNF; IL-6 (IL6); IL-10 (IL10); MUC5AC; IL-11 (IL11); LIF; CXCL8

Gene products (150): IL11, Egfr, Upf1, Zmpste24, Ccl3, Cxcl5, Orc2, Fn1, Ccl5, Rbbp4, SERPINE1, TNF, Srpk2, VCAN, CCL2, TGFB1, CXCL1, Cdc42, CXCL8, Acta1, Pole3, Rac1, Crebbp, Parp1, Plaur, CKB, HSPG2, Samhd1, Cacybp, ACTA2, Cxcl1, Cxcl12, CSF3, COL5A2, Ccl4, Atrx, Orc1, IL6, LIF, Dhx9, Plau, MUC5AC, COL3A1, Npm1, Nasp, Pcna, Pura, Nucks1, IL10, CXCL2, Sqstm1, Acta2, Igf1, Map1lc3b, Tnfsf13b, Fbn1, Bcl2, Il1b, Hspa1b, Snai1, Mki67, Mcm7, Adh1, Hmgb1, Smad6, Col1a1, Pdgfb, Hbb-bh1, Sod2, Stat1, Plch1, Mtor, Smad2, Trp53, IL17RA, Prkacb, MAPK1, PRKAA1, MAPK3, Anxa6, Ptgs2, CXCL6, Mmp3, PI3KCA, Becn1, Akt1, IL17A, Ccn2, MAPK14, Mylk, Gng12, Uggt1, Stat3, Il6, RELA, Mcm5, Casp3, Pdgfa, Rab10, Serbp1, Cpne1, NFKB1, Map1lc3a, NFKBIA, C3, Arpc2, Smad7, Pik3c3, CFB, Hbb-b2, COL1A1, Psmc6, Rela, Mcm4, Mcm6, GSK3B, CXCL3, Mcm2, Tgfb1, Ppp1r14b, Blmh, Snai2, Cxcl15, TP53, Rhoa, Pak3, GRK5, C7, Mmp14, Arpc3, Gap43, Mcm3, Smad3, PIK3CA, Rras2, Arpc5, Atox1, Hyou1, Pon3, Angpt1, IL-17A, Mmp9, Cxcl2, Hbb-b1, JAK2, JAK1, Tjp1, Cdh1, Jak2, Jak1

This is the pathway: Comprehensive IL-17A signaling
Mus musculus pathway, WikiPathways WP5242
Classified as: signaling pathway; interleukin-17 family mediated signaling pathway

Schematic representation of IL-17A signaling pathway with a mix of human and mouse genes/proteins based on literature review.

Diagram labels: Fibrosis; IL-17A stimulation; Bleomycin induced IL-17A activation; Particulate matter (PM2.5); Transforming growth factor beta signaling; Degrease kinase activity GSK3B; Degradation of BCL-2; Silicosis lung inflammation in mice; Unilateral Ureteral Obstruction (UUO) injury; Pulmonary inflammation and fibrosis; Inhibit autophagy in pulmonary fibrosis; Epithelial-mesenchymal transition (EMT) markers; Autophagy; Renal fibrosis; Human lung epithelial cells; Bleomycin-induced pulmonary fibrotic mice model; Inflammatory neutrophils in the bronchoalveolar space; Mouse alveolar epithelial (MLE-12) cells; Human primary small airway epithelial cells; Acute lung injury; Chronic airway diseases; Gram-negative bacterial pneumonia infection; Human bronchial epithelial (HBE) cells; Airway epithelial cells; STAT1/3 mediated transcriptional regulation; Proliferation of asthmatic fibrocytes; Asthma; Extracellular matrix deposition and neovascularization; LEGEND; Gene/Protein; Protein; mRNA; Upregulation; Downregulation; Phosphorylation; Inflammation, apoptosis, and migration; Apoptosis and injury; Translocation; Bleomycin induced mice; Plasma membrane; Leads to through multiple reactions; Cytoplasm; Alveolar basal epithelial A549 cells; Nucleus; Inhibition; Extracellular; IL-17A mediated pulmonary SMAD- dependent and non-dependent mechanism during acute lung injury in vivo; Activation
References:
- Rex DAB et al. (2022) A comprehensive network map of IL-17A signaling pathway. J Cell Commun Signal. PMID 35838944